MiR-124 Promote Neurogenic Transdifferentiation of Adipose Derived Mesenchymal Stromal Cells Partly through RhoA/ROCK1, but Not ROCK2 Signaling Pathway
MiR-124 Promote Neurogenic Transdifferentiation of Adipose Derived Mesenchymal Stromal Cells Partly through RhoA/ROCK1, but Not ROCK2 Signaling Pathway. Ye Wang, et al. PLoS One. 2016;11(1):e0146646. PMC4706435, F6

. The schematic diagram of miR-124’s regulation over neurogenic transdifferentiation of ADMSCs.

Automatic matches of the figure's words to Homo sapiens gene names (unchecked): RHOA, ROCK1, ROCK2, SP1
Automatic matches of the figure's words to Mus musculus gene names (unchecked): Rhoa, Rock1, Rock2, Sp1
